A drug group

[Class]
Antibacterial

This drug group is Trimethoprim antibacterial.
KEGG drug group DG01581

[Members]
Trimethoprim
D00145  Trimethoprim (JAN/USP/INN)  <US>
D06236  Trimethoprim sulfate (USP)
D08644  Trimethoprim lactate
D11085  Trimethoprim hydrochloride
D07238  Brodimoprim (INN)
Iclaprim
D08337  Iclaprim (USAN/INN)
D08563  Iclaprim mesylate (USAN)
D05005  Metioprim (USAN/INN)
D05273  Ormetoprim (USAN/INN)
D06097  Tetroxoprim (USAN/INN)

[Comment]
ATC code: J01EA
